MNXR183431: 2-oxocarboxylate:ferredoxin 2-oxidoreductase (decarboxylating, CoA-acylating)

Reaction: CO2 (MNXM13) + 2 a reduced ferredoxin [iron-sulfur] cluster (MNXM169) + Acyl-CoA (MNXM729261) = 2 an oxidized ferredoxin [iron-sulfur] cluster (MNXM178) + CoA (MNXM727276) + 2-Oxo acid (MNXM730326)
Not balanced or not checked.
EC numbers: 1.2.7.11 (2-oxoacid oxidoreductase (ferredoxin))

The same reaction in each source database:
- ModelSEED rxn40295 (2-oxocarboxylate:ferredoxin 2-oxidoreductase (decarboxylating, CoA-acylating)): CoA + 2 Oxidizedferredoxin + 2-Oxo acid = CO2 + H+ + Acyl-CoA + 2 Reducedferredoxin
